# noelin-2
KEGG ortholog K25445
Symbol: OLFM2

Genes in model organisms:
  Homo sapiens (human): OLFM2
